Propanoate degradation in Aspergillus fumigatus (strain CBS 144.89 / FGSC A1163 / CEA10) (Neosartorya fumigata)

Class: Organic acid metabolism

Member: 2-methylcitrate synthase, mitochondrial, gene mcsA, UniProt B0YD89, EC 2.3.3.5, 2.3.3.16
  propanoyl-CoA + oxaloacetate + H2O = (2S,3S)-2-methylcitrate + CoA + H(+) [RHEA:23780] PMID:17973657
  oxaloacetate + acetyl-CoA + H2O = citrate + CoA + H(+) [RHEA:16845] PMID:17973657, PMID:31141475
  Location: Mitochondrion matrix
  Function: Component of the methylcitrate cycle that catalyzes the synthesis of (2S,3S)-2-methylcitrate from propionyl-CoA and oxaloacetate. Plays an important role in detoxification of propionyl-CoA, an inhibitor of both primary and secondary metabolism. Also has citrate synthase activity using as substrates acetyl-CoA and oxaloacetate. Plays a key role in the estabishment of invasive pulmonary aspergillosis.
  Evidence for the pathway: curator inference
